A KEGG ortholog group

[Functional classification]
KEGG Orthology (KO) > Brite Hierarchies > Protein families: genetic information processing > Transcription factors
Transcription factors > Prokaryotic type > Helix-turn-helix > LuxR family

The ortholog described above: LuxR family transcriptional regulator, glutamate-dependent acid resistance regulator
KEGG ortholog K21907
Symbol: gadE

[Genes in model organisms]
Escherichia coli K-12 MG1655: gadE

[References]
Hommais F et al. GadE (YhiE): a novel activator involved in the response to acid environment in Escherichia coli. Microbiology 150:61-72 (2004) PMID:14702398
